MNXR140268: arsenate reductase (cytochrome c)

Reaction: arsenate (MNXM1137656) [side 1] + 4 H(+) (MNXM1) [side 2] + 2 a reduced c-type cytochrome (MNXM731959) [side 2] = 2 an oxidized c-type cytochrome (MNXM230) [side 2] + arsenous acid (MNXM739275) [side 1] + H2O (WATER) [side 1]
Mass and charge balanced. Transport between compartments.
Compounds:
- arsenate (MNXM1137656; chebi:48597), HAsO4, charge -2, SMILES [H]O[As](=O)([O-])[O-]
- H(+) (MNXM1; mnx:PROTON), H, charge 1, SMILES [H+]
- a reduced c-type cytochrome (MNXM731959; metacycM:Cytochromes-C-Reduced), C34H32FeN4O4S2*2, charge -2, SMILES [*]SC(C)C1=C(C)C2=CC3=C(C(C)S[*])C(C)=C4C=C5C(C)=C(CCC(=O)[O-])C6=[N+]5[Fe-2]5(N7C(=CC1=[N+]25)C(C)=C(CCC(=O)[O-])C7=C6)N43
- an oxidized c-type cytochrome (MNXM230; metacycM:Cytochromes-C-Oxidized), C34H32FeN4O4S2*2, charge -1, SMILES [*]SC(C)C1=C(C)C2=CC3=C(C(C)S[*])C(C)=C4C=C5C(C)=C(CCC(=O)[O-])C6=[N+]5[Fe-]5(N7C(=CC1=[N+]25)C(C)=C(CCC(=O)[O-])C7=C6)N43
- arsenous acid (MNXM739275; chebi:49900), H3AsO3, charge 0, SMILES [H]O[As](O[H])O[H]
- H2O (WATER; mnx:WATER), H2O, charge 0, SMILES [H]O[H]
EC numbers: 1.20.2.1 (arsenate reductase (cytochrome c)); 1.20.98

The same reaction in each source database:
- MetaCyc RXN-12586: 2 a reduced c-type cytochrome [outside] + 4 H+ [inside] + arsenate [inside] <= 2 an oxidized c-type cytochrome [outside] + arsenous acid [inside] + H2O [inside]
- MetaCyc RXN-22432: 2 a reduced c-type cytochrome [inside] + 4 H+ [outside] + arsenate [outside] <= 2 an oxidized c-type cytochrome [inside] + H2O [outside] + arsenous acid [outside]
